The Major Facilitator Superfamily (MFS) (TC 2.A.1) (part 7 of 15)

Transporter Classification Database family. Class 2: Electrochemical Potential-driven Transporters; subclass 2.A: Porters (uniporters, symporters, antiporters). Superfamily: Major Facilitator (MFS) Superfamily. 1028 transport systems.

2.A.1.6.7  The citrate/tricarballylate:H+ symporter (CitA or TcuC); probably orthologous to 2.A.1.6.1 (Lewis et al., 2004)
Example: TcuC of Salmonella enterica serovar Typhimurium LT2 (P0A2G3) [Bacteria]
Substrates: citrate salt, tricarballylate
Protein: tcuC (P0A2G3) - Tricarballylate:H(+) symporter - Salmonella typhimurium (strain LT2 / SGSC1412 / ATCC 700720) - 12 TMS - Cell inner membrane / Multi-pass membrane protein
PMIDs: 1718953, 11677609
Pfam: PF00083

2.A.1.6.8  The acetate/monochloroacetate (haloacid) permease, Deh4p (Km = 5.5 mμM for acetate; 9 mμM for monochloroacetate) (Yu et al., 2007; Su and Tsang 2012).
Example: Deh4 of Burkholderia cepacia or sp. MBA4 (Q7X4L6) [Bacteria]
Substrates: acetate, chloroacetate
Protein: Q7X4L6 - Deh4p - Burkholderia cepacia GN=deh4p PE=4 SV=1 - 12 TMS - Membrane / Multi-pass membrane protein
PMIDs: 16737826, 17545323
Pfam: PF00083

2.A.1.6.9  YdfJ. Can function as an inward rectifying K+ channel when expressed in animal cells as measured by whole cell patch clamping. Blocked by barium and protopine (Tang et al., 2011).
Example: YdfJ of E. coli (P77228) [Bacteria]
Substrates: potassium(1+)
Protein: ydfJ (P77228) - Putative transporter YdfJ - Escherichia coli (strain K12) - 11 TMS - Cell inner membrane / Multi-pass membrane protein
PMIDs: 9097039, 9278503, 16738553, 15919996
Pfam: PF00083

2.A.1.6.10  Inner membrane metabolite transport protein YhjE
Example: YhjE of Escherichia coli [Bacteria]
Substrates: metabolite
Protein: yhjE (P37643) - Inner membrane metabolite transport protein YhjE - Escherichia coli (strain K12) - 12 TMS - Cell inner membrane / Multi-pass membrane protein
PMIDs: 8041620, 9278503, 16738553, 15919996
Pfam: PF07690, PF00083

2.A.1.6.11  Acetate/haloacid transporter, Dehp2, with a possible atypical topology (Tse et al. 2009). Transports acetate, chloroacetate, bromoacetate, 2-chloropropionate, and possibly, with low affinity, glycolate, lactate and pyruvate (based on weak inhibition results). Inducible by chloroacetate (Su and Tsang 2012). This protein is 79% identical to its paralogue, Deh4p (TC# 2.A.1.6.8) which differs in that it shows lower apparent affinity for 2-chloropropionate.
Example: Dehp2 of Burkholderia caribensis (formerly sp. MBA4) [Bacteria]
Substrates: acetate, glycolate, pyruvate, lactate, (S)-2-halocarboxylic acid
Protein: F8SVK1 - Putative haloacid permease - Burkholderia sp. MBA4 - 12 TMS

2.A.1.6.12  The putative thiazole transporter, ThiU. Regulatyed by TPP riboswitch (Rodionov et al. 2002)
Example: ThiU of Haemophilus influenzae (P44699) [Pasteurellales]
Substrates: thiazole
Protein: HI_0418 (P44699) - Putative metabolite transport protein HI_0418 - Haemophilus influenzae (strain ATCC 51907 / DSM 11121 / KW20 / Rd) - 12 TMS - Cell inner membrane / Multi-pass membrane protein

2.A.1.6.13  Acetate/monochloroacetate permease, Deh4p, of 468 aas and 12 TMSs. Transports various carboxylates. Dehalococcoides mccartyi degrades haloacids (Su et al. 2016).
Example: Deh4p of Dehalococcoides mccartyi
Substrates: acetate, chloroacetate
Protein: M1Q159 - Acetate/monochloroacetate permease Deh4p - Dehalococcoides mccartyi DCMB5 - 12 TMS

2.A.1.6.14  Proline/glycine betaine uptake transporter, ProP, of 466 aas and 12 TMSs. It is not the major proline transporter found in S. aureus (Lehman et al. 2023).
Example: ProP of Staphylococcus aureus
Substrates: glycine betaine, L-proline
Protein: BAB41762.1 - proP - Staphylococcus aureus subsp. aureus N315 - 12 TMS

Subfamily 2.A.1.7: The Fucose: H+ Symporter (FHS) Family

2.A.1.7.1  L-Fucose:H+ symporter. The x-ray structure (3.1Å resolution) with an outward open, amphipathic cavity has been solved. Asp46 and Glu135 can undergo cycles of protonation (Dang et al., 2010).
Example: FucP of E. coli [Bacteria]
Substrates: hydron, L-fucopyranose
Protein: fucP (P11551) - L-fucose-proton symporter - Escherichia coli (strain K12) - 12 TMS - Cell inner membrane / Multi-pass membrane protein
Structures: 3O7P, 3O7Q
PMIDs: 2664711, 9278503, 16738553, 2553671, 8052131, 2829831, 7783647, 15919996
Pfam: PF07690

2.A.1.7.2  Glucose/galactose porter
Example: Ggp of Brucella abortus (P0C105) [Bacteria]
Substrates: glucose, galactose
Protein: gluP (P0C105) - Glucose/galactose transporter - Brucella abortus biovar 1 (strain 9-941) - 12 TMS - Cell inner membrane / Multi-pass membrane protein
PMIDs: 15805518
Pfam: PF07690

2.A.1.7.3  Glucose/Mannose/Xylose: H+ symporter (Paulsen et al., 1998; G.Gosset, personal communication).
Example: GlcP of Bacillus subtilis [Bacteria]
Substrates: proton, xylose, glucose, mannose
Protein: glcP (O07563) - Glucose/mannose transporter GlcP - Bacillus subtilis (strain 168) - 12 TMS - Cell membrane / Multi-pass membrane protein
PMIDs: 9457850, 9384377, 17056753
Pfam: PF07690

2.A.1.7.4  Rat kidney Na+-dependent glucose (methyl α-glucoside) transporter, NaGLT1 or SGLT1 (glucose:Na+:Na+=1:1) (Horiba et al., 2003). Position 170 of Rabbit Na+/glucose cotransporter (rSGLT1) lies in the Na+ pathway, and modulation of polarity/charge at this site regulates charge transfer and carrier turnover (Huntley et al. 2004). The fine-tuning of glucose uptake mechanisms is rendered by various glucose transporters with distinct transport characteristics. In the pancreatic islet, facilitative diffusion glucose transporters (GLUTs), and sodium-glucose cotransporters (SGLTs) contribute to glucose uptake and represent important components in the glucose-stimulated hormone release from endocrine cells, therefore playing a crucial role in blood glucose homeostasis (Berger and Zdzieblo 2020). SGLT1 and SGLT2 are therapeutic targets for various diseases (Sano et al. 2020), and function in glucose absorption in the small intestine (Vallon 2020). This glucose:Na+ symporter can transport the drug gastrodin, a seditive with a strcture of a phenolic glucoside (Huang et al. 2023).
Example: NaGLT1 of Rattus norvegicus (BAC57446) [Animals]
Substrates: glucose
Protein: Slc60a2 (Q80T22) - Solute carrier family 60 member 1 - Rattus norvegicus (Rat) - 12 TMS - Apical cell membrane / Multi-pass membrane protein
PMIDs: 12590146, 15489334
Pfam: PF07690

2.A.1.7.5  2-Deoxy-D-ribose porter, DeoP (Christensen et al., 2003). Plays a role in colonization of the mouse intestine (Martinez-Jéhanne et al. 2009).
Example: DeoP of Salmonella typhimurium LT-2 (gi 16767076) [Bacteria]
Substrates: 2-deoxy-D-ribose, 2-deoxy-D-ribofuranose
Protein: Q8XEV7 - DeoP - Salmonella typhi - 12 TMS - Cell membrane / Multi-pass membrane protein
PMIDs: 12644504, 11677608
Pfam: PF07690

2.A.1.7.6  Sucrose permease, ScrT (Rodionov et al., 2010)
Example: ScrT of Shewanella frigidimarina (ABI73814) [Bacteria]
Substrates: sucrose
Protein: SFRI_RS20505 (Q07W00) - ScrT - Shewanella frigidimarina (strain NCIMB 400) - 11 TMS - Cell membrane / Multi-pass membrane protein
Pfam: PF07690

2.A.1.7.7  The Na+-dependent sugar transporter, HP1174 (transports glucose, galactose, mannose and 2-deoxyglucose (Psakis et al. 2009)). (most similar to 2.A.1.7.2; 49% identity)
Example: HP1174 of Helicobacter pylori (O25788) [Bacteria]
Substrates: UDP-2-deoxyglucose, glucose, galactose, mannose
Protein: gluP (O25788) - Putative glucose/galactose transporter - Helicobacter pylori (strain ATCC 700392 / 26695) (Campylobacter pylori) - 12 TMS - Cell inner membrane / Multi-pass membrane protein
PMIDs: 9252185
Pfam: PF07690

2.A.1.7.8  N-acetylglucosamine porter, NagP (Rodionov et al. 2010).
Example: NagP of Shewanella oneidensis (Q8EBL0) [Proteobacteria]
Substrates: N-acetyl-beta-D-glucosamine
Protein: Q8EBL0 - Glucose/galactose transporter - shewanella oneidensis - 12 TMS - Cell membrane / Multi-pass membrane protein
PMIDs: 12368813
Pfam: PF07690

2.A.1.7.9  The putative N-acetylgalactosamine porter, AgaP (Leyn et al. 2012).
Example: AgaP of Shewanella amazonensis (A1S4V0) [Proteobacteria]
Substrates: N-acetylgalactosamine
Protein: A1S4V0 - Multiple antibiotic resistance (MarC)-related protein - shewanella amazonensis (strain atcc baa-1098 / sb2b) - 12 TMS - Cell membrane / Multi-pass membrane protein
Pfam: PF07690

2.A.1.7.10  The putative glucose porter, GlcP (Rodionov et al., 2010).
Example: GlcP of Shewanella amazonensis (A1S5F4) [Proteobacteria]
Substrates: glucose
Protein: A1S5F4 - Glucose/galactose transporter - shewanella amazonensis (strain atcc baa-1098 / sb2b) - 12 TMS - Cell membrane / Multi-pass membrane protein
Pfam: PF07690

2.A.1.7.11  The putative mannose porter, ManPl (Rodionov et al., 2010).
Example: ManPl of Shewanella amazonensis (A1S297) [Proteobacteria]
Substrates: mannose
Protein: A1S297 - Glucose/galactose transporter - shewanella amazonensis (strain atcc baa-1098 / sb2b) - 12 TMS - Cell membrane / Multi-pass membrane protein
Pfam: PF07690

2.A.1.7.12  The putative trehalose porter, TreT (Rodionov et al., 2010)
Example: TreT of Shewanella frigidimarina (Q07XD1) [Proteobacteria]
Substrates: alpha,alpha-trehalose
Protein: SFRI_RS18040 (Q07XD1) - Major facilitator superfamily MFS_1 - shewanella frigidimarina (strain ncimb 400) - 12 TMS - Membrane / Multi-pass membrane protein
Pfam: PF07690

2.A.1.7.13  Bypass of stop codon protein 6
Example: BSC6 of Saccharomyces cerevisiae S288c [Fungi]
Protein: BSC6 (Q08280) - Bypass of stop codon protein 6 - Saccharomyces cerevisiae (strain ATCC 204508 / S288c) (Baker's yeast) - 12 TMS - Golgi apparatus / Multi-pass membrane protein
PMIDs: 8896270, 9169874, 17322287, 12711673, 14562095, 14562106, 16847258, 17330950, 17563356, 18407956
Pfam: PF07690

2.A.1.7.14  Protein TsgA, also called GutS, YhfC, YhfH. tsgA i(gutS) gene expression is up-regulated by tellurite and selenite (Guzzo and Dubow 2000).
Example: TgsA of E. coli [Bacteria]
Protein: tsgA (P60778) - Protein TsgA - Escherichia coli (strain K12) - 12 TMS - Cell inner membrane / Multi-pass membrane protein
PMIDs: 9278503, 16738553, 2546924, 2543955, 2200672, 11055951, 15919996
Pfam: PF07690

2.A.1.7.15  Major facilitator superfamily domain-containing protein 4-A, MFSD4A, of 526 aas and 12 TMSs.
Example: MfsD4a of Danio rerio [Animals]
Protein: slc60a1a (Q7SXB7) - Solute carrier family 60 member 1 - Danio rerio (Zebrafish) (Brachydanio rerio) - 12 TMS - Membrane / Multi-pass membrane protein
Pfam: PF07690

2.A.1.7.16  The putative mannose porter, ManP (Rodionov D.A., personal communication). Regulated by mannose regulon ManR.
Example: ManP (Q8A5Y0) of Bacteroides thetaiotaomicron [Bacteroidetes]
Substrates: mannose
Protein: Q8A5Y0 - Putative transmembrane hexose transporter - Bacteroides thetaiotaomicron (strain ATCC 29148 / DSM 2079 / NCTC 10582 / E50 / VPI-5482) - 12 TMS

2.A.1.7.17  The putative fructose porter, FruP (Rodionov D.A., personal communication). Regulated by fructose oligosaccharide utilization regulon.
Example: FruP (Q8A6W8) of Bacteroides thetaiotaomicron [Bacteroidetes]
Substrates: fructose
Protein: Q8A6W8 - Glucose/galactose transporter - Bacteroides thetaiotaomicron (strain ATCC 29148 / DSM 2079 / NCTC 10582 / E50 / VPI-5482) - 12 TMS

2.A.1.7.18  The putative N-acetylglucosamine porter, NagP (Rodionov D.A., personal communication). Regulated by heparin utilization regulon.
Example: NagP (Q89YS8) of Bacteroides thetaiotaomicron [Bacteroidetes]
Substrates: N-acetyl-beta-D-glucosamine
Protein: Q89YS8 - Glucose/galactose transporter - Bacteroides thetaiotaomicron (strain ATCC 29148 / DSM 2079 / NCTC 10582 / E50 / VPI-5482) - 12 TMS

2.A.1.7.19  Probable glucose transporter encoded by a gene sandwiched in between two genes encoding a glucose 1-dehydrogenase and a gluconolactonase.
Example: Glucose permease of Parachlamydia acanthamoebae [Chlamydiae]
Substrates: glucose
Protein: F8L1F5 - Putative uncharacterized protein - Parachlamydia acanthamoebae (strain UV7) - 12 TMS

2.A.1.7.20  Uncharacterized MFS protein of 392 aas and 12 TMSs.
Example: UMFS of Bdellovibrio exovorus
Protein: M4V7N0 - Uncharacterized protein - Bdellovibrio exovorus JSS - 12 TMS

2.A.1.7.21  Uncharacterized protein of the MFS of 505 aas and 12 TMSs
Example: UP of Chlamydomonas reinhardtii (Chlamydomonas smithii)
Protein: A8J7M6 - Predicted protein - Chlamydomonas reinhardtii - 10 TMS

2.A.1.7.22  Uncharacterized protein of 494 aas and 12 TMSs.
Example: UP of Chlamydomonas reinhardtii (Chlamydomonas smithii)
Protein: CHLRE_16g676250v5 (A8J3N0) - Predicted protein - Chlamydomonas reinhardtii - 11 TMS

2.A.1.7.23  Na+-dependent glucose transporter 1, Mfsd4b, of 491 aas and 12 TMSs. May also serve as a channels for urea in the inner medulla of the kidney.
Example: Mfsd4b of Xenopus laevis (African clawed frog)
Substrates: glucose
Protein: slc60a2 (Q569T7) - Solute carrier family 60 member 1 - Xenopus laevis (African clawed frog) - 11 TMS - Apical cell membrane / Multi-pass membrane protein

2.A.1.7.24  MFS porter, MFSD4a or SLC60A1, of 514 aas and 12 TMSs. In the mouse, this protein and MFSD9 localize to neurons in the brain, and their mRNA expression levels are affected by diet (Perland et al. 2017). They are associated with cancer and have anti-tumor activities (Yang et al. 2022). It may play a role in the excretion of nitrogen metabolites (Honerlagen et al. 2021).
Example: MFSD4a of Homo sapiens
Protein: SLC60A1 (Q8N468) - Solute carrier family 60 member 1 - Homo sapiens (Human) - 12 TMS - Membrane / Multi-pass membrane protein

2.A.1.7.25  Uncharacterized protein of 894 aas and 19 TMSs in a 7 + 12 TMS arrangement. The first 7 TMSs comprise a CFEM domain, while the last 12 TMSs are homologous to MFS porters. There are many such proteins in the NCBI database, most from fungi.
Example: UP of Leptosphaeria maculans
Protein: XP_003835298.1 - similar to MFS monosaccharide transporter - Leptosphaeria maculans JN3 - 19 TMS

2.A.1.7.26  Na+:glucose co-transporter of 672 aas and about 14 TMSs, SGLT2. It has a Na+ to glucose coupling ratio of 1:1 (Brown et al. 2019). Efficient substrate transport in the mammalian kidney is provided by the concerted action of a low affinity high capacity and a high affinity low capacity Na+/glucose cotransporter arranged in series along kidney proximal tubules. Inhibitors are antidiabetic agents (Li 2019; Singh and Singh 2020). They are also useful as theraputic agents of non-alcoholic fatty liver disease and chronic kidney disease (Kanbay et al. 2020). Marein, an active component of the Coreopsis tinctoria Nutt plant, ameliorates diabetic nephropathy by inhibiting renal sodium glucose transporter 2 and activating the AMPK signaling pathway (Guo et al. 2020). NHE-3 (TC# 2.A.53.2.18) was markedly downregulated, while the Na+-HCO3--cotransporter (NBC-1; TC# 2.A.31.2.12) and SGLT2 were upregulated after kidney transplantation (Velic et al. 2004). Pharmacological inhibition of hSGLT2 by oral small-molecule inhibitors, such as empagliflozin, leads to enhanced excretion of glucose and is widely used in the clinic to manage blood glucose levels for the treatment of type 2 diabetes. Niu et al. 2021 determined the cryogenic electron microscopic structure of the hSGLT2-MAP17 complex in the empagliflozin-bound state to a resolution of 2.95 Å. MAP17 interacts with transmembrane helix 13 of hSGLT2. Empagliflozin occupies both the sugar-substrate-binding site and the external vestibule to lock hSGLT2 in an outward-open conformation, thus inhibiting the transport cycle (Niu et al. 2021). There is no upregulation regarding host factors potentially promoting SARS-CoV-2 virus entry into host cells when the SGLT2-blocker empagliflozin, telmisartan and the DPP4-inhibitor blocker, linagliptin, are used (Xiong et al. 2022). Canagliflozin, dapagliflozin and ipragliflozin significantly inhibit the growth of different cancer cell lines in the micromolar range; SGLT2 inhibitors have antiproliferation, anti-tumorigenesis, and anti-migration effects and may induce apoptosis in cancer cells. Treatment with SGLT2 inhibitors also results in the downregulation of selected genes (Bardaweel and Issa 2022). SGLT2 inhibitor treatment results in symptomatic and functional well-being, especially in relieving pain (Calderon-Rivera et al. 2022). Effects of SGLT2 inhibitors affect the heart and kidney to promote autophagic flux, nutrient deprivation signaling and transmembrane sodium transport (Zannad et al. 2022). Empagliflozin (EMPA), mainly acting on SGLT2, prevented DNA methylation changes induced by high glucose and provided evidence of a new mechanism by which SGLT2i can exert cardio-beneficial effects (Scisciola et al. 2023). A diversifiable synthetic platform for the discovery of new carbasugar SGLT2 inhibitors using azide-alkyne click chemistry has been described (Kitamura et al. 2023). SGLT2 is inhibited by empagliflozin (Raven et al. 2023). SGLT2 inhibitors not only suppress hyperglycemia but also reduce renal, heart, and cardiovascular diseases (Unno et al. 2023). In fact, SGLT2 may also be related to other functions, such as bone metabolism, longevity, and cognitive functions based on mouse models (Unno et al. 2023). Complex effects of different SGLT2 inhibitors on alphaKlotho gene expression (see TC family 8.A.49) and protein secretion in renal MDCK and HK-2 cells have been observed (Wolf et al. 2023). Ferulic acid-grafted chitosan (FA-g-CS) stimulates the transmembrane transport of anthocyanins by SGLT1 and GLUT2 (Ma et al. 2022). SGLT2 Inhibitors are potential anticancer agents (Basak et al. 2023). Analyses of the effects of SGLT2 inhibitors on renal tubular sodium, water and chloride homeostasis as well as their roles in influencing heart failure outcomes has appeared (Packer et al. 2023). The SGLT2 inhibitor, empagliflozin, alleviates cardiac remodeling and contractile anomalies in a FUNDC1-dependent manner in experimental Parkinson's disease (Yu et al. 2023). Type 2 diabetes guidance proposes offering SGLT2-inhibitor therapy to people with established atherosclerotic cardiovascular disease (ASCVD) or heart failure, but this suggestion has been questioned (Young et al. 2023). SGLT2 inhibition in a non-diabetic rat model of salt-sensitive hypertension blunts the development of salt-induced hypertension independent of sex (Kravtsova et al. 2023). SGLT2 inhibitors are safe in humans, but they do not improve outcomes in patients hospitalised with COVID-19 (Vale et al. 2024). Inhibition of SGLT2 protects podocytes in diabetic kidney disease by rebalancing mitochondria-associated endoplasmic reticulum membranes (Li et al. 2024). SGLT2 inhibition alters substrate utilization and mitochondrial redox in healthy and failing rat hearts (Goedeke et al. 2024). Thus, SGLT2i has pleiotropic effects on systemic and heart metabolism, which are distinct from ketone supplementation and may contribute to the long-term cardioprotective benefits of SGLT2i. The molecular mechanism behind the sympatholytic effect of empagliflozin on SGLT2 explains sympathoexcitation in hypertensive heart failure via attenuating subfornical organ endothelial cGAS ubiquitination to amplify neuroinflammation (Zhang et al. 2025).Dapagliflozin, an SGLT2 inhibitor, improves endothelial cell energy metabolism through enhanced mitochondrial respiration (Walczak et al. 2025). SGLT2 inhibition mitigates intracerebral hemorrhage risk by modulating inflammation (Huang et al. 2025). The pharmacological responses to SGLT2 inhibitors have been reported (Mateoc et al. 2025).
Example: GLUT2 of Homo sapiens
Substrates: sodium(1+), anthocyanin cation, D-glucopyranose
PMIDs: 1415574, 14614622

2.A.1.7.27  Na+/Glucose co-transporter, SGLT1, SLC60A2 or MfsD4B, of 518 aas and 12 TMSs (Perland et al. 2017). SY009 is a novel SGLT1 inhibitor that exerts effects on the plasma metabolome and bile acids in patients with type 2 diabetes mellitus (Yang et al. 2025).
Example: MfsD4B of Homo sapiens
Substrates: sodium(1+), D-glucopyranose
Protein: SLC60A2 (Q5TF39) - Solute carrier family 60 member 2 - Homo sapiens (Human) - 11 TMS - Apical cell membrane / Multi-pass membrane protein

Subfamily 2.A.1.8: The Nitrate/Nitrite Porter (NNP) family

2.A.1.8.1  Nitrate/H+ symporter (K1);Nitrate/nitrite antiporter (K2). The 3-d structure is available revealing a positively charged pathway for nitrate/nitrite lined with arginine residues with no apparent proton pathway suggesting exchange transport is the primary or sole mechanism. The pathway is between the two halves of the protein and a rocker switch mechanism was proposed (Zheng et al. 2013). In an in vitro reconstituted system, NarK appeared to be a nitrate/nitrite antiporter. High-resolution crystal structures in the nitrate-bound occluded, nitrate-bound inward-open and apo inward-open states have been solved (Fukuda et al. 2015).
Example: NarK (NarK1-K2) of E. coli [Proteobacteria]
Substrates: hydron, nitrite, nitrate
Protein: narK (P10903) - Nitrate/nitrite antiporter NarK - Escherichia coli (strain K12) - 12 TMS - Cell inner membrane / Multi-pass membrane protein
Structures: 4JR9, 4JRE, 4U4T, 4U4V, 4U4W
PMIDs: 2668029, 8905232, 9278503, 16738553, 2657652, 15919996
Pfam: PF07690

2.A.1.8.2  Nitrate uptake porter
Example: NasA of Bacillus subtilis [Bacteria]
Substrates: nitrite, nitrate
Protein: nasA (P42432) - Nitrate transporter - Bacillus subtilis (strain 168) - 12 TMS - Cell membrane / Multi-pass membrane protein
PMIDs: 7868621, 8969502, 9384377, 19383706, 10864496, 12823818
Pfam: PF07690

2.A.1.8.3  Nitrate/nitrite uptake porter
Example: NrtP of Synechococcus PCC7002 [Bacteria]
Substrates: nitrite, nitrate
Protein: nrtP (Q9R6U5) - Nitrate/nitrite transporter NrtP - Picosynechococcus sp. (strain ATCC 27264 / PCC 7002 / PR-6) (Agmenellum quadruplicatum) - 14 TMS - Cell membrane / Multi-pass membrane protein
PMIDs: 10572142
Pfam: PF07690

2.A.1.8.4  Nitrate transporter
Example: Nitrate porter of Cylindrotheca fusiformis [Diatoms]
Substrates: nitrate
Protein: Q9SWR8 - Nitrate Transporter - Cylindrotheca fusiformis (Marine diatom) - 11 TMS - Cell membrane / Multi-pass membrane protein
Pfam: PF07690

2.A.1.8.5  Nitrate/nitrite transporter/antiporter, CrnA/NrtA (Unkles et al., 1991; Beckham et al. 2010). The nitrate signature sequences (NS1 and NS2) in TMSs 5 and 11 and arg residues in TMSs 2 and 8 may influence substrate binding (Unkles et al., 2012).
Example: CrnA of Emericella nidulans [Fungi]
Substrates: nitrite, nitrate
Protein: crnA (P22152) - Nitrate transporter - Aspergillus nidulans (strain FGSC A4 / ATCC 38163 / CBS 112.46 / NRRL 194 / M139) (Emericella nidulans) - 12 TMS - Membrane / Multi-pass membrane protein
PMIDs: 1986367, 16372000
Pfam: PF07690

2.A.1.8.6  Nitrate transporter
Example: Nitrate porter of Chlamydomonas reinhardtii [Algae]
Substrates: nitrate
Protein: NRT2.1 (Q39608) - Nitrate transporter 2.1 - Chlamydomonas reinhardtii (Chlamydomonas smithii) - 12 TMS - Membrane / Multi-pass membrane protein
PMIDs: 8180624
Pfam: PF07690

2.A.1.8.7  High affinity Nitrate/nitrite uptake transporter, Nar4.
Example: Nar4 of Chlamydomonas reinhardtii (A8J4P3) [Algae]
Substrates: nitrite, nitrate
Protein: NRT2.2 (A8J4P3) - Nitrate transporter 2.2 - Chlamydomonas reinhardtii (Chlamydomonas smithii) - 11 TMS

2.A.1.8.8  NO2- extrusion, NO3-/NO2- exchange permease, NarK1
Example: NarK1 of Thermus thermophilus HB8 [Bacteria]
Substrates: nitrite, nitrate
Protein: narK1 (Q9RA46) - Probable nitrate/nitrite antiporter NarK1 - Thermus thermophilus - 12 TMS - Membrane / Multi-pass membrane protein
PMIDs: 10735860, 12583995, 9540837, 12123812
Pfam: PF07690

2.A.1.8.9  NO2- extrusion, NO3-/NO2- exchange permease, NarK2
Example: NarK2 of Thermus thermophilus HB8 [Bacteria]
Substrates: nitrite, nitrate
Protein: narK2 (Q9RA45) - Probable nitrate/nitrite antiporter NarK2 - Thermus thermophilus - 12 TMS - Membrane / Multi-pass membrane protein
PMIDs: 10735860, 12583995, 9540837, 12123812
Pfam: PF07690

2.A.1.8.10  NO3-/NO2- transporter (NO3- uptake permease; NO2- exporter) (probable NO3-/NO2- antiporter) (stress-induced; Clegg et al., 2006; Jia et al. 2009)
Example: NarU of E. coli [Bacteria]
Substrates: nitrite, nitrate
Protein: narU (P37758) - Nitrate/nitrite transporter NarU - Escherichia coli (strain K12) - 12 TMS - Cell inner membrane / Multi-pass membrane protein
Structures: 4IU8, 4IU9
PMIDs: 9097039, 9278503, 16738553, 2233673, 7747940, 15919996
Pfam: PF07690

2.A.1.8.11  The 24 TMS, 2 domain, NarK1-NarK2 porter (NarK1 = a NO3-/H+ symporter; NarK2 = a NO3-/NO2- antiporter). NarK1 is a nitrate/proton symporter with high affinity for nitrate while NarK2 is a nitrate/nitrite antiporter with lower affinity for nitrate (Goddard et al., 2008). Each transporter requires two conserved arginine residues for activity. A transporter consisting of inactivated NarK1 fused to active NarK2 has a dramatically increased affinity for nitrate compared with NarK2 alone, implying a functional interaction between the two domains (Goddard et al., 2008).
Example: NarK1/NarK2 of Roseobacter denitrificans (Q166T6) [Bacteria]
Substrates: nitrite, nitrate
Proteins: Q166T6 - Nitrite extrusion protein - Roseobacter denitrificans (strain ATCC 33942 / OCh 114) (Erythrobacter sp. (strain OCh 114)) - 12 TMS - Cell membrane / Multi-pass membrane protein; Q93PW1 - NarK - Paracoccus pantotrophus (Thiosphaera pantotropha) - 24 TMS - Membrane / Multi-pass membrane protein
PMIDs: 11371524, 17098896
Pfam: PF07690

2.A.1.8.12  The root cortical and epidermal cell, high affinity, plasma membrane, NO3- uptake transporter, NRT2.1 (Wirth et al., 2007). Also functions in nitrate sensing and signaling (Miller et al., 2007; Girin et al., 2010). Activity only occurs when NRT2.1 is complexed with NAR2.1 (WR3; 8.A.20.1.1) in a 2:2 tetrameric complex (Yong et al., 2010). NAR2.1 has an N-terminal and a C-terminal TMS and has been annotated as a calcineurin-like phosphoesterase family member (Yong et al., 2010). Ntr transporters may also play a role in gaseous NO2 uptake by leaves (Hu et al. 2014). The Medicago truncatula orthologue has been characterized (Pellizzaro et al. 2014). An NRT2 homologue in wheat has been identifed and partially characterized (Kumar et al. 2022). Nitrate is the main form of inorganic nitrogen that crops absorb, and nitrate transporters 2 (NRT2) are high affinity nitrate uptake porters. When the available nitrate is limiting, the high affinity transport systems are activated. Most NRT2s cannot transport nitrates alone and require the assistance of helper proteins belonging to nitrate assimilation related family (NAR2; TC# 8.A.20.1.1) to complete the transport of nitrate (Zhao et al. 2023). Crop nitrogen utilization efficiency is affected by environmental conditions, and there are differences between different plant varieties. Sorghum bicolor has high stress tolerance and is efficient in soil nitrogen utilization. The S. bicolor genome database was scanned for gene structures, chromosomal localizations, physicochemical properties, secondary structures and transmembrane domains, signal peptides and subcellular localizations, promoter region cis-acting elements, phylogenetic evolution, SNP recognition and annotation, and selection pressure of gene family members (Zhao et al. 2023). Through bioinformatics analysis, 5 NRT2 gene members (designated as SbNRT2-1a, SbNRT2-1b, SbNRT2-2, SbNRT2-3, and SbNRT2-4) and 2 NAR2 gene members (designated SbNRT3-1 and SbNRT3-2) were identified, the number of which was less than that of foxtail millet. SbNRT2/3 could be divided into four subfamilies. All were present in the plasma membrane; SbNRT2 proteins lacked signal peptides, but SbNRT3 proteins contained them. Expression was responsive to plant hormones and stress response elements (Zhao et al. 2023). High-affinity nitrate transporters, SaNRT2.1 and SaNRT2.5, from the Euhalophyte Suaeda altissima have been characterized (Khramov et al. 2024). SaNRT2.1 was expressed in all organs; its expression was not influenced by nitrate supply, while SaNRT2.5 was expressed exclusively in roots; its expression rose about 10-fold under low nitrate. Salinity increased expression of both SaNRT2.1 and SaNRT2.5 under low nitrate (Khramov et al. 2024).
Example: NRT2.1 of Arabidopsis thaliana (O82811) [Plants]
Substrates: anion, nitrate
Protein: NRT2.1 (O82811) - High-affinity nitrate transporter 2.1 - Arabidopsis thaliana (Mouse-ear cress) - 12 TMS - Endoplasmic reticulum membrane / Multi-pass membrane protein
PMIDs: 11130712, 10066586, 9951738
Pfam: PF07690

2.A.1.8.13  High affinity nitrate/nitrite antiporter and uptake porter, NrtB (Unkles et al., 1991; 2011; Wang et al. 2008).
Example: NrtB of Emericella (Aspergillus) nidulans (Q8X193) [Fungi]
Substrates: nitrite, nitrate
Protein: Q8X193 - High affinity nitrate transporter NrtB - Emericella nidulans - 12 TMS
PMIDs: 11707396
Pfam: PF07690

2.A.1.8.14  Nitrate/nitrite uptake porter, NapA (Wang et al., 2000)
Example: NapA of Trichodesmium sp. WH 9601 (Q9RA38) [Cyanobacteria]
Substrates: nitrite, nitrate
Protein: Q9RA38 - Nitrate permease - Trichodesmium sp. WH 9601 - 14 TMS
PMIDs: 10692386
Pfam: PF07690

2.A.1.8.15  Probable nitrate transporter NarT of 388 aas and 12 TMSs in a 6 + 6 TMS arrangement. In Corynebacterium pseudotuberculosis, an insertional mutation in the MFS transporter, NarT, may influence pathogenesis (Hiller et al. 2024).
Example: NarT of Staphylococcus carnosus [Bacteria]
Substrates: nitrate
Protein: narT (O33854) - Probable nitrate transporter NarT - Staphylococcus carnosus (strain TM300) - 12 TMS - Cell membrane / Multi-pass membrane protein
PMIDs: 9082911, 19060169, 12426351
Pfam: PF07690

2.A.1.8.16  MFS porter of 430 aas
Example: MFS porter of Rhizobium loti [Proteobacteria]
Protein: Q986D7 - Mlr7407 protein - Rhizobium loti (strain MAFF303099) - 12 TMS

2.A.1.8.17  Nitrate/nitrite transporter, NarK2, of 468 aas and 12 TMSs. The narK1 and narK2 genes are located in an operon, narK1K2GHJI, with the structural genes for the nitrate reductase complex. Utilizing an isogenic narK1 mutant, a narK2 mutant, and a narK1K2 double mutant, Sharma et al. 2006 explored the effect on growth under denitrifying conditions. While the ΔnarK1::Gm mutant was only slightly affected, but both the ΔnarK2::Gm and double mutants exhibited poor nitrate-dependent, anaerobic growth although all three strains had wild-type levels of nitrate reductase activity. Nitrate uptake measurements showed that NarK2 has most of the activity. E. coli narK rescued both mutants.
Example: NarK2 of Pseudomonas aeruginosa
Substrates: nitrite, nitrate
Protein: narK2 (Q9HXD4) - Nitrite extrusion protein 2 - Pseudomonas aeruginosa (strain ATCC 15692 / DSM 22644 / CIP 104116 / JCM 14847 / LMG 12228 / 1C / PRS 101 / PAO1) - 12 TMS

2.A.1.8.18  NRT2.1 high affinity Na+-dependent nitrate uptake porter of 517 aas and 12 TMSs. It functions with the aoxillary protein, NAR2 (TC# 8.A.20.1.2) (Rubio et al. 2019). Functional characterization of the GhNRT2.1e gene revealed its role in improving nitrogen use efficiency in Gossypium hirsutum (Zhang et al. 2023). The high-affinity nitrate transporter 2 (NRT2) gene family proteins have been examined in response to phytohormones and abiotic stresses in alfalfa (Medicago sativa) (Luo and Nan 2024).
Example: NTR2.1 of Zostera marina
Substrates: sodium(1+), nitrate
Protein: KMZ59016.1 - High affinity nitrate transporter 2.1 - Zostera marina - 12 TMS

2.A.1.8.19  Nitrate transporter, NRT2.4, of 527 aas with 12 TMSs. AtNRT2.4 responds to local and systemic nitrogen signaling in Arabidopsis thaliana (Zhang et al. 2025). It plays a crucial role in local and systemic nitrate signals sensing, adjustment of root architecture, and anthocyanin accumulation.
Example: NRT2.4 of Arabidopsis thaliana
Substrates: nitric acid
Protein: OAO90825 - OAO90825.1 NRT2.4 - Arabidopsis thaliana - 12 TMS

Subfamily 2.A.1.9: The Phosphate: H+ Symporter (PHS) Family

2.A.1.9.1  High affinity Pi uptake porter, SUL1, Sul-1, SFP2 of 859 aas and 10 TMSs. (also functions in Mn2+ homeostasis); may transport a phosphate·Mn2+ complex (Jensen et al., 2003). Also takes up selenite (Lazard et al., 2010). May be a "transceptor", combining transport and receptor functions (Diallinas 2017).
Example: Pho84 of Saccharomyces cerevisiae (P25297) [Yeast]
Substrates: manganese(2+), phosphate(3-), selenite(2-)
Protein: PHO84 (P25297) - Inorganic phosphate transporter PHO84 - Saccharomyces cerevisiae (strain ATCC 204508 / S288c) (Baker's yeast) - 12 TMS - Membrane / Multi-pass membrane protein
PMIDs: 2038328, 9169872, 14562106, 12872131, 17330950, 17563356, 18407956
Pfam: PF00083

2.A.1.9.2  Phosphate-repressible, high affinity Pi uptake porter, Pho84 or Pho-5 of 570 aas and 12 TMSs (Versaw 1995).
Example: Pho-84 of Neurospora crassa (Q7RVX9) [Fungi]
Substrates: phosphate(3-)
Protein: pho-5 (Q7RVX9) - Repressible high-affinity phosphate permease - Neurospora crassa (strain ATCC 24698 / 74-OR23-1A / CBS 708.71 / DSM 1257 / FGSC 987) - 12 TMS
PMIDs: 12712197
Pfam: PF00083

2.A.1.9.3  Pi uptake porter. Four close paralogues in Medicago truncatula (PT1-4), all localized to roots, show differing affinities for phosphate (Liu et al. 2008).
Example: PT1 of Solanum tuberosum [Plants]
Substrates: phosphate(3-)
Protein: Q43650 - PT1 aka STPT1 - Solanum tuberosum (Potato) - 12 TMS - Membrane / Multi-pass membrane protein
PMIDs: 9090882
Pfam: PF00083

2.A.1.9.4  Pht1;2(1;4) (PT2), a low affinity Pi uptake transporter, functioning throughout the plant (Ai et al., 2009) (76% identical to 2.A.1.9.3).
Example: Pht1;2(1;4) of Oryza sativa (Q01MW8) [Plants]
Substrates: phosphate(3-)
Protein: PHT1-4 (Q01MW8) - Probable inorganic phosphate transporter 1-4 - Oryza sativa subsp. indica (Rice) - 12 TMS - Membrane / Multi-pass membrane protein
PMIDs: 12447439
Pfam: PF00083

2.A.1.9.5  Pht1;6 (PT6), a high affinity Pi uptake transporter, functioning thoughout the plant (Ai et al., 2009) (75% identical to 2.A.1.9.3)
Example: Pht1;6 (PT6) of Oryza sativa (Q8H6H0) [Plants]
Substrates: phosphate(3-)
Protein: PHT1-6 (Q8H6H0) - Inorganic phosphate transporter 1-6 - Oryza sativa subsp. japonica (Rice) - 12 TMS - Membrane / Multi-pass membrane protein
PMIDs: 12271140, 16100779, 17210932, 12869764, 18563580, 18980647
Pfam: PF00083

2.A.1.9.6  Phosphate transporter-5, PT5. Catalyzes phosphate:H+ symport (Liu et al., 2008).
Example: PT5 of Medicago truncatula (A5H2U6) [Plants]
Substrates: proton, phosphate(3-)
Protein: A5H2U6 - Phosphate transporter 5 - Medicago truncatula (Barrel medic) - 11 TMS
PMIDs: 18596039
Pfam: PF00083

2.A.1.9.7  Organic phosphate (glycerophosphoinositol and glycerophosphocholine, the products of phospholipase-B mediated deacylation of phosphatidylinositol and phosphatidylcholine, respectively) transport protein GIT1 (Almaguer et al. 2006).
Example: GIT1 of Saccharomyces cerevisiae [Fungi]
Substrates: choline alfoscerate, glycerophosphoinositol
Protein: GIT1 (P25346) - Glycerophosphoinositol transporter 1 - Saccharomyces cerevisiae (strain ATCC 204508 / S288c) (Baker's yeast) - 13 TMS - Membrane / Multi-pass membrane protein
PMIDs: 1574927, 1574125, 16847258
Pfam: PF00083

2.A.1.9.8  Putative inorganic phosphate transporter C23D3.12
Example: SPAC23D3.12 of Schizosaccharomyces pombe [Yeast]
Substrates: phosphate(3-)
Protein: pho842 (Q09852) - Inorganic phosphate transporter pho842 - Schizosaccharomyces pombe (strain 972 / ATCC 24843) (Fission yeast) - 12 TMS - Membrane / Multi-pass membrane protein
PMIDs: 11859360, 10759889, 18257517
Pfam: PF00083

2.A.1.9.9  Inorganic phosphate transporter 1-1 (AtPht1;1; APT2, PHT1) (H+/Pi cotransporter). A Brassica napus homologue, Pht1;4, catalyzes phosphate uptake and affects root architecture (Ren et al. 2014). The phylogeny and expression levels in plant tissues of the proteins of this family in potato have been examined (Liu et al. 2017). The chrysanthemum Pht1;2 is induced in the roots by phosphate starvation (Liu et al. 2018). It is induced by low inorganic phosphate in Spirodela polyrrhiza, a floating plant widely used in biomass utilization and eutrophication phytoremediation (Deng et al. 2021). There are five PHT families in A. thaliana, Pht1 - 5, not all of which are homologous; 57 PHTs are present in soybean (Glycine max), belonging to the PHT1 - 5 families with TC#s (1) 2.A.1.9, (2) 2.A.20, (3) 2.A.29, (4) 2.A.1.14 and (5) 2.A.1.2.61 (Wei et al. 2022).
Example: PHT1-1 of Arabidopsis thaliana [Plants]
Substrates: phosphate(3-)
Protein: PHT1-1 (Q8VYM2) - Inorganic phosphate transporter 1-1 - Arabidopsis thaliana (Mouse-ear cress) - 13 TMS - Cell membrane / Multi-pass membrane protein
PMIDs: 8927627, 9025304, 9192698, 10718197, 14593172, 12164813, 12114577, 12226502, 15272879, 16233751, 16284308, 17869214
Pfam: PF00083

2.A.1.9.10  High affinity (25 mμM) phosphate uptake porter, PiPT (Yadav et al. 2010). The high resolution structure has been determined by x-ray crystallography (Pedersen et al. 2013).
Example: PiPT of Piriformospora indica [Fungi]
Substrates: phosphate(3-)
Protein: PIIN_08131 (A8N031) - Inorganic phosphate transporter PHO84 - Serendipita indica (strain DSM 11827) (Root endophyte fungus) (Piriformospora indica) - 12 TMS
Structures: 4J05

2.A.1.9.11  Phosphate transporter, PT, of 543 aas and 12 TMSs. It has a micormolar Km for phosphate uptake, is found in the plasma membrane and is induced by low medium phosphate concentrations (Wang et al. 2014).
Example: PT in the ectomycorrhizal fungus, Boletus edulis [Fungi]
Substrates: phosphate(3-)
Protein: K4HTY2 - Phosphate transporter - Boletus edulis (King bolete) - 12 TMS